Cefotiam
Danio rerio, Comparative Toxicogenomics Database, MeSH D015310

Cefotiam results in increased expression of mRNA:
- cnnm2a, slc12a3 (PMID 29689360)

Effects on cell and tissue processes:
- Cefotiam affects embryonic morphogenesis, in Embryo, Nonmammalian (PMID 29689360)
